RHEA:76579: (2S)-5,5-dimethyl-2,3,4,5-tetrahydropyridine-2,6-dicarboxylate + NADPH + 2 H(+) = (6S)-3,3-dimethylpiperidine-2,6-dicarboxylate + NADP(+)

Left side:
- (2S)-5,5-dimethyl-2,3,4,5-tetrahydropyridine-2,6-dicarboxylate [(6S)-3,3-dimethyl-5,6-dihydro-4H-pyridine-2,6-dicarboxylate]: CHEBI:194020; formula C9H11NO4, charge -2; SMILES CC1(C)CC[C@@H](C(=O)[O-])N=C1C(=O)[O-]
- NADPH [NADPH(4−)]: CHEBI:57783; formula C21H26N7O17P3, charge -4; SMILES NC(=O)C1=CN([C@@H]2O[C@H](COP(=O)([O-])OP(=O)([O-])OC[C@H]3O[C@@H](n4cnc5c(N)ncnc54)[C@H](OP(=O)([O-])[O-])[C@@H]3O)[C@@H](O)[C@H]2O)C=CC1
- 2 x H(+) [hydron]: CHEBI:15378; formula H, charge 1; SMILES [H+]
Right side:
- (6S)-3,3-dimethylpiperidine-2,6-dicarboxylate [(6S)-3,3-dimethylpiperidinium-2,6-dicarboxylate]: CHEBI:194025; formula C9H14NO4, charge -1; SMILES CC1(C)CC[C@@H](C(=O)[O-])[NH2+]C1C(=O)[O-]
- NADP(+) [NADP(3−)]: CHEBI:58349; formula C21H25N7O17P3, charge -3; SMILES NC(=O)c1ccc[n+]([C@@H]2O[C@H](COP(=O)([O-])OP(=O)([O-])OC[C@H]3O[C@@H](n4cnc5c(N)ncnc54)[C@H](OP(=O)([O-])[O-])[C@@H]3O)[C@@H](O)[C@H]2O)c1
Reaction SMILES (left to right): CC1(C)CC[C@@H](C(=O)[O-])N=C1C(=O)[O-].NC(=O)C1=CN([C@@H]2O[C@H](COP(=O)([O-])OP(=O)([O-])OC[C@H]3O[C@@H](N4C=NC5=C4N=CN=C5N)[C@H](OP(=O)([O-])[O-])[C@@H]3O)[C@@H](O)[C@H]2O)C=CC1.[H+].[H+]>>CC1(C)CC[C@@H](C(=O)[O-])[NH2+]C1C(=O)[O-].NC(=O)C1=CC=C[N+]([C@@H]2O[C@H](COP(=O)([O-])OP(=O)([O-])OC[C@H]3O[C@@H](N4C=NC5=C4N=CN=C5N)[C@H](OP(=O)([O-])[O-])[C@@H]3O)[C@@H](O)[C@H]2O)=C1
Status: approved, chemically balanced.

Enzymes curated in Swiss-Prot (1 proteins, 1 organisms):
- Aspergillus flavus (strain ATCC 200026 / FGSC A1120 / IAM 13836 / NRRL 3357 / JCM 12722 / SRRC 167): flvB, NmrA-like family domain-containing oxidoreductase flvB (B8NHD7; physiological direction left-to-right; experimental; PMID:31885262)

Literature: PMID:31885262
